Relations of Homo sapiens SH3BP4 in Comparative Toxicogenomics Database, through Pathway Commons
Gene-to-gene relations here were derived automatically, often by joining two papers through a shared chemical. They need not mean that one gene acts on the other.

SH3BP4 is affected by 2,3,7,8-tetrachlorodibenzodioxine [PMID 20106945]; Aroclor 1254 [PMID 16934159]; CGP 52608 [PMID 28238834]; Enterolactone [PMID 19167446]; FR900359 [PMID 37730182]; N-methyl-4-phenylpyridinium [PMID 24810058]; Resveratrol [PMID 19167446]; Silver [PMID 26014281, 28959546]; acrolein [PMID 32699268]; afimoxifene [PMID 21233418]; aflatoxin B1 [PMID 22100608, 30157460]; all-trans-retinoic acid [PMID 21934132]; alpha-pinene [PMID 32699268]; atrazine [PMID 22378314, 36841081]; benzo[a]pyrene [PMID 20106945, 27901495, 30157460]; benzo[e]pyrene [PMID 30157460]; bisphenol A [PMID 31601247]; cadmium atom [PMID 35301059]; cobalt dichloride [PMID 19376846]; copper(II) sulfate [PMID 19549813]; coumarin [PMID 35688186]; coumestrol [PMID 19167446]; crocidolite asbestos [PMID 29523930]; cyclosporin A [PMID 20106945]; dicrotophos [PMID 28302478].
SH3BP4 is affected by disodium selenite [PMID 18175754]; estrogen [PMID 21233418]; fulvestrant [PMID 31601247]; leflunomide [PMID 28988120]; methapyrilene [PMID 30157460]; methylmercury chloride [PMID 28001369]; ozone [PMID 32699268]; paracetamol [PMID 29067470]; progesterone [PMID 18037150, 19690047]; sodium dodecyl sulfate [PMID 31734321]; temozolomide [PMID 31758290]; urethane [PMID 28818685]; valproic acid [PMID 21427059, 23179753, 25979313, 27188386, 29154799]; volatile organic compound [PMID 32699268].
SH3BP4 is in a complex with RORA.